Tryptophan--tRNA ligase, cytoplasmic (gene WARS, UniProt P23381, HMDBP00574, locus 14q32.31); also called IFP53, Interferon-induced protein 53, T1-TrpRS, T2-TrpRS, TrpRS, Tryptophan--tRNA ligase, hWRS, Tryptophanyl-tRNA synthetase

Organism: Homo sapiens
Type: enzyme
EC: 6.1.1.2
Location: Cytoplasm
General function: Involved in nucleotide binding
Specific function: Isoform 1, isoform 2 and T1-TrpRS have aminoacylation activity while T2-TrpRS lacks it. Isoform 2, T1-TrpRS and T2-TrpRS possess angiostatic activity whereas isoform 1 lacks it. T2-TrpRS inhibits fluid shear stress-activated responses of endothelial cells. Regulates ERK, Akt, and eNOS activation pathways that are associated with angiogenesis, cytoskeletal reorganization and shear stress-responsive gene expression.
Domains: WHEP-TRS (PF00458), tRNA-synt_1b (PF00579)

Reactions:
Adenosine triphosphate + L-Tryptophan + tRNA(Trp) = Adenosine monophosphate + Pyrophosphate + L-tryptophyl-tRNA(Trp) (experimental data)
Adenosine triphosphate + L-Tryptophan + tRNA(Trp) = Adenosine monophosphate + Pyrophosphate + L-Tryptophanyl-tRNA(Trp) (experimental data; R03664)

Pathways:
Aminoacyl-tRNA biosynthesis (map00970); Tryptophan metabolism (map00380)

Associated metabolites:
Adenosine monophosphate; Pyrophosphate; Adenosine triphosphate; L-Tryptophan (PMID 17150540, 17428498, 17114500, 17661345, 16724112); Phosphate

Gene Ontology:
Biological process: negative regulation of cell proliferation; angiogenesis; regulation of angiogenesis; tryptophanyl-tRNA aminoacylation
Cellular component: cytosol
Component: cell part; intracellular part; cytoplasm
Function: binding; nucleotide binding; catalytic activity; nucleoside binding; purine nucleoside binding; adenyl nucleotide binding; adenyl ribonucleotide binding; atp binding; ligase activity; ligase activity, forming carbon-oxygen bonds; ligase activity, forming aminoacyl-trna and related compounds; aminoacyl-trna ligase activity; tryptophan-trna ligase activity
Molecular function: ATP binding; tryptophan-tRNA ligase activity
Process: metabolic process; biosynthetic process; macromolecule metabolic process; cellular macromolecule metabolic process; rna metabolic process; ncrna metabolic process; trna metabolic process; trna aminoacylation; trna aminoacylation for protein translation; macromolecule biosynthetic process; cellular macromolecule biosynthetic process; translation; tryptophanyl-trna aminoacylation

References:
PMID 14702039, PMID 15489334, PMID 18669648, PMID 16959974, PMID 12508121, PMID 16083285, PMID 1761529, PMID 1763065, PMID 1765274, PMID 1537332, PMID 8724762, PMID 7685728, PMID 8496617, PMID 11773626, PMID 1286667, PMID 1373391, PMID 7814400, PMID 11773625, PMID 14630953, PMID 15628863, PMID 14671330, PMID 14660560